Pathway: lipid IV(A) biosynthesis
Organism: Pectobacterium carotovorum subsp. carotovorum (strain PC1)

Class: Glycolipid biosynthesis

Sub-pathway: lipid IV(A) from (3R)-3-hydroxytetradecanoyl-[acyl-carrier-protein] and UDP-N-acetyl-alpha-D-glucosamine
Step 1 of 6: Acyl-[acyl-carrier-protein]--UDP-N-acetylglucosamine O-acyltransferase, gene lpxA (PC1_0953), UniProt C6DAJ5, EC 2.3.1.129
  a (3R)-hydroxyacyl-[ACP] + UDP-N-acetyl-alpha-D-glucosamine = a UDP-3-O-[(3R)-3-hydroxyacyl]-N-acetyl-alpha-D-glucosamine + holo-[ACP] [RHEA:67812]
  Location: Cytoplasm
  Evidence for the pathway: by sequence model
Step 4 of 6: UDP-2,3-diacylglucosamine hydrolase, gene lpxH (PC1_2936), UniProt C6DAX5, EC 3.6.1.54
  UDP-2-N,3-O-bis[(3R)-3-hydroxytetradecanoyl]-alpha-D-glucosamine + H2O = 2-N,3-O-bis[(3R)-3-hydroxytetradecanoyl]-alpha-D-glucosaminyl 1-phosphate + UMP + 2 H(+) [RHEA:25213]
  Cofactors: Mn(2+)
  Location: Cell inner membrane; Peripheral membrane protein; Cytoplasmic side
  Function: Hydrolyzes the pyrophosphate bond of UDP-2,3-diacylglucosamine to yield 2,3-diacylglucosamine 1-phosphate (lipid X) and UMP by catalyzing the attack of water at the alpha-P atom. Involved in the biosynthesis of lipid A, a phosphorylated glycolipid that anchors the lipopolysaccharide to the outer membrane of the cell.
  Evidence for the pathway: by sequence model
Step 5 of 6: Lipid-A-disaccharide synthase, gene lpxB (PC1_0954), UniProt C6DAJ6, EC 2.4.1.182
  2-N,3-O-bis[(3R)-3-hydroxytetradecanoyl]-alpha-D-glucosaminyl 1-phosphate + UDP-2-N,3-O-bis[(3R)-3-hydroxytetradecanoyl]-alpha-D-glucosamine = lipid A disaccharide (E. coli) + UDP + H(+) [RHEA:22668]
  a lipid X + a UDP-2-N,3-O-bis[(3R)-3-hydroxyacyl]-alpha-D-glucosamine = a lipid A disaccharide + UDP + H(+) [RHEA:67828]
  Evidence for the pathway: by sequence model
Step 6 of 6: Tetraacyldisaccharide 4'-kinase, gene lpxK (PC1_1770), UniProt C6DFA2, EC 2.7.1.130
  a lipid A disaccharide + ATP = a lipid IVA + ADP + H(+) [RHEA:67840]
  Evidence for the pathway: by sequence model
